Compound: D-Galactono-1,4-lactone
KEGG compound C03383
Also called: gamma-D-Galactonolactone

Properties:
Formula: C6H10O6
Exact mass: 178.0477
Mol weight: 178.14

Reactions:
D-Galactose + NAD+ <=> D-Galactono-1,4-lactone + NADH + H+ (R01094, EC 1.1.1.48)
D-Galactose + NADP+ <=> D-Galactono-1,4-lactone + NADPH + H+ (R01097, EC 1.1.1.120, 1.1.1.376)
D-Galactono-1,4-lactone + H2O <=> D-Galactonate (R03034, EC 3.1.1.25)

Pathways:
Galactose metabolism (map00052)
Metabolic pathways (map01100)

Cross-references:
CAS: 2782-07-2
PubChem: 6218
ChEBI: 15895
J-GLOBAL: J208.533J
